Organism: Saccharomyces cerevisiae S288C
EC: 2.4.2.1
General function: Involved in purine-nucleoside phosphorylase activity
Specific function: Cleavage of guanosine or inosine to respective bases and sugar-1-phosphate molecules

## Reactions
phosphate + 2'-Deoxyuridine <=> Uracil + 2-deoxy-D-ribofuranose 1-phosphate
Adenosine + phosphate <=> Ribose 1-phosphate + Adenine
phosphate + 2'-Deoxyadenosine <=> 2-deoxy-D-ribofuranose 1-phosphate + Adenine
2'-Deoxyguanosine + phosphate <=> 2-deoxy-D-ribofuranose 1-phosphate + Guanine
2'-Deoxyinosine + phosphate <=> Hypoxanthine + 2-deoxy-D-ribofuranose 1-phosphate

## Pathways
Pyrimidine metabolism (PW002469); Nicotinate and nicotinamide metabolism (ec00760); Purine metabolism (ec00230); Pyrimidine metabolism (ec00240)

## Metabolites
Purine; Adenosine; Ribose 1-phosphate; Uracil; Xanthine; 2'-Deoxyadenosine; 2'-Deoxyguanosine; Thymidine; 2'-Deoxyuridine; Guanosine; Inosine; xanthosine; Hypoxanthine; 2'-Deoxyinosine; 2-deoxy-D-ribofuranose 1-phosphate; Guanine; 9H-xanthine; Thymine; Adenine; phosphate

## Gene Ontology
Function: transferase activity, transferring pentosyl groups; purine-nucleoside phosphorylase activity; catalytic activity; transferase activity; transferase activity, transferring glycosyl groups
Process: nitrogen compound metabolic process; cellular nitrogen compound metabolic process; nucleobase, nucleoside, nucleotide and nucleic acid metabolic process; nucleobase, nucleoside and nucleotide metabolic process; nucleoside metabolic process; metabolic process

## References
PMID 9169871, PMID 17322287, PMID 14562106, PMID 18407956

Protein: Purine nucleoside phosphorylase (PNP1, YLR209C, UniProt Q05788); also called PNP, Inosine phosphorylase